Organism: Bos taurus
Type: enzyme
General function: Energy production and conversion

Associated metabolites:
Hydrogen

Protein: ATP6V1B1 protein (gene ATP6V1B1, UniProt A6QP02, BMDBP01974)